# protein NrfC
KEGG ortholog K04014
Symbol: nrfC

[Functional classification]
KEGG Orthology (KO) > Not Included in Pathway or Brite > Unclassified: metabolism > Energy metabolism

[Genes in model organisms]
Escherichia coli K-12 MG1655: ydhX, nrfC

[Cross-references]
COG: COG0437

[References]
Hussain H et al. A seven-gene operon essential for formate-dependent nitrite reduction to ammonia by enteric bacteria. Mol Microbiol 12:153-63 (1994) PMID:8057835
